peptidyl-prolyl cis-trans isomerase SlyD rotamase (slyD, PA0837)

Organism: Pseudomonas aeruginosa PAO1
Location: Cytoplasmic
General function: protein folding

Gene Ontology
Process: protein folding